4-hydroxybenzoate adenylyltransferase FadD22
Rhea reaction RHEA:54696

Enzyme classification: EC 6.2.1.50, 4-hydroxybenzoate adenylyltransferase FadD22
Equation: holo-[4-hydroxyphenylalkanoate synthase] + 4-hydroxybenzoate + ATP = 4-hydroxyphenyl-[4-hydroxyphenylalkanoate synthase] + AMP + diphosphate
Left side:
- holo-[4-hydroxyphenylalkanoate synthase]: GENERIC:12684; reactive part O-(pantetheine-4'-phosphoryl)-L-serine residue (CHEBI:64479)
- 4-hydroxybenzoate: CHEBI:17879; formula C7H5O3, charge -1; SMILES O=C([O-])c1ccc(O)cc1
- ATP [ATP(4−)]: CHEBI:30616; formula C10H12N5O13P3, charge -4; SMILES Nc1ncnc2c1ncn2[C@@H]1O[C@H](COP(=O)([O-])OP(=O)([O-])OP(=O)([O-])[O-])[C@@H](O)[C@H]1O
Right side:
- 4-hydroxyphenyl-[4-hydroxyphenylalkanoate synthase]: GENERIC:13969; reactive part O-[S-(4-hydroxybenzyl)pantetheine-4'-phosphoryl]serine residue (CHEBI:138321)
- AMP [adenosine 5'-monophosphate(2−)]: CHEBI:456215; formula C10H12N5O7P, charge -2; SMILES Nc1ncnc2c1ncn2[C@@H]1O[C@H](COP(=O)([O-])[O-])[C@@H](O)[C@H]1O
- diphosphate [diphosphate(3−)]: CHEBI:33019; formula HO7P2, charge -3; SMILES O=P([O-])([O-])OP(=O)([O-])O
Reaction SMILES (left to right): *N[C@@H](COP(=O)([O-])OCC(C)(C)[C@@H](O)C(=O)NCCC(=O)NCCS)C(*)=O.O=C([O-])C1=CC=C(O)C=C1.NC1=NC=NC2=C1N=CN2[C@@H]1O[C@H](COP(=O)([O-])OP(=O)([O-])OP(=O)([O-])[O-])[C@@H](O)[C@H]1O>>*N[C@@H](COP(=O)([O-])OCC(C)(C)[C@@H](O)C(=O)NCCC(=O)NCCSC(=O)C1=CC=C(O)C=C1)C(*)=O.NC1=NC=NC2=C1N=CN2[C@@H]1O[C@H](COP(=O)([O-])[O-])[C@@H](O)[C@H]1O.O=P([O-])([O-])OP(=O)([O-])O
Status: approved, chemically balanced.
Cross-references: MetaCyc RXN-18535; KEGG R11872
Comment: Multi-step reaction: RHEA:46692 and RHEA:54700

Enzymes curated in Swiss-Prot (4 proteins, 4 organisms):
- Mycobacterium bovis (strain ATCC BAA-935 / AF2122/97): fadD22, p-hydroxybenzoic acid--AMP ligase FadD22 (Q7TXK7; experimental; PMID:25561717)
- Mycobacterium marinum (strain ATCC BAA-535 / M): fadD22, p-hydroxybenzoic acid--AMP ligase FadD22 (B2HIL6; by similarity)
- Mycobacterium tuberculosis (strain ATCC 25618 / H37Rv): fadD22, p-hydroxybenzoic acid--AMP ligase FadD22 (P9WQ61; by similarity)
- Mycobacterium tuberculosis (strain CDC 1551 / Oshkosh): fadD22, p-hydroxybenzoic acid--AMP ligase FadD22 (P9WQ60; by similarity)

Literature: PMID:25561717, PMID:20553505
